Increase, Cell injury/death leads to Tissue resident cell activation
Key event relationship 1718, AOP-Wiki
Upstream event: Increase, Cell injury/death
Downstream event: Tissue resident cell activation

Taxa (evidence): rat (high), mouse (high), Monkey (high), human and other cells in culture (high), human (high)
Life stages: During brain development, adulthood and aging (high), All life stages (high)
Sex: Unspecific (high)

Part of:
- Binding of electrophilic chemicals to SH(thiol)-group of proteins and /or to seleno-proteins involved in protection against oxidative stress during brain development leads to impairment of learning and memory (AOP 17)
- Protein Alkylation leading to Liver Fibrosis (AOP 38)

Description:
The pioneering work of Kreutzberg and coworkers (1995, 1996) has shown that neuronal injury leads to neuroinflammation, with microglia and astrocyte reactivity. Several chemokines and chemokines receptors (fraktalkine, CD200) control the neuron-microglia interactions, and a loss of this control can trigger microglial reactivity (Blank and Prinz, 2013; Chapman et al., 2000; Streit et al., 2001). Upon injury causing neuronal death (mainly necrotic), signals termed Damage-Associated Molecular Patterns (DAMPs) are released by damaged neurons and promote microglial reactivity (Marin-Teva et al., 2011; Katsumoto et al., 2014). Toll-like receptors (TLRs) are pattern-recognition receptors that recognize specific pathogen- and danger-associated molecular signatures (PAMPs and DAMPs) and subsequently initiate inflammatory and immune responses. Microglial cells express TLRs, mainly TLR-2, which can detect neuronal cell death (for review, see Hayward and Lee, 2014). TLR-2 functions as a master sentry receptor to detect neuronal death and tissue damage in many different neurological conditions including nerve trans-section injury, traumatic brain injury and hippocampal excitotoxicity (Hayward and Lee, 2014). Astrocytes, the other cellular mediator of neuroinflammation (Ranshoff and Brown, 2012) are also able to sense tissue injury via TLR-3 (Farina et al., 2007; Rossi, 2015).
LIVER:
Damaged hepatocytes release reactive oxygen species (ROS), cytokines such as TGF-β1 and TNF-α, and chemokines which lead to oxidative stress, inflammatory signalling and finally activation of the resident macrophages in the liver, Kupffer cells (KCs). ROS generation in hepatocytes results from oxidative metabolism by NADH oxidase (NOX) and cytochrome 2E1 activation as well as through lipid peroxidation. Damaged liver cells trigger a sterile inflammatory response with activation of innate immune cells through release of damage-associated molecular patterns (DAMPs), which activate KCs through toll-like receptors and recruit activated neutrophils and monocytes into the liver. Central to this inflammatory response is the promotion of ROS formation by these phagocytes. Upon initiation of apoptosis hepatocytes undergo genomic DNA fragmentation and formation of apoptotic bodies; these apoptotic bodies are consecutively engulfed by KCs and cause their activation. This increased phagocytic activity strongly up-regulates NOX expression in KCs, a superoxide producing enzyme of phagocytes with profibrogenic activity, as well as nitric oxide synthase (iNOS) mRNA transcriptional levels with consequent harmful reaction between ROS and nitricoxide (NO), like the generation of cytotoxic peroxinitrite (N2O3). ROS and/or diffusible aldehydes also derive from liver sinusoidal endothelial cells (LSECs) which are additional initial triggers of KC activation. [Winwood and Arthur,1993; Luckey and Petersen, 2001; Roberts et al., 2007; Malhi, H. et al., 2010; Canbay et al., 2004; Orrenius et al., 2012; Kisseleva and Brenner, 2008; Jaeschke, 2011; Li et al., 2008; Poli, 2000]

Weight of evidence:
LIVER:
There is convincing theoretical evidence that hepatocyte injury and apoptosis causes KC activation, as well as inflammation and oxidative stress. But there are only limited experimental studies which could show that there is a direct relationship between these two events with temporal concordance. Specific markers for activated KCs have not been identified yet. KC activation cannot be detected morphologically by staining techniques since cell morphology does not change, but cytokines release can be measured (with the caveat that KCs activate spontaneously in vitro) and used as marker for KC activation. [Canbay et al., 2003; Soldatow et al., 2013] Tukov et al. examined the effects of KCs cultured in contact with rat hepatocytes. They found that by adding KCs to the cultures they could mimic in vivo drug-induced inflammatory responses. Experiments on cells of the macrophage lineage showed significant aldehyde-induced stimulation of the activity of protein kinase C, an enzyme involved in several signal transduction pathways. Further, 4-Hydroxynonenal (HNE) was demonstrated to up-regulate TGF-β1 expression and synthesis in isolated rat KCs. [Tukov et al., 2006] Canbay et al could prove that engulfment of hepatocyte apoptotic bodies stimulated KC generation of cytokines. [LeCluyse et al., 2012]

Biological plausibility:
It is widely accepted that cell/neuronal injury and death lead to neuroinflammation (microglial and astrocyte reactivities) in adult brain. In the developing brain, neuroinflammation was observed after neurodegeneration induced by excitotoxic lesions (Acarin et al., 1997; Dommergues et al., 2003) or after ethanol exposure (Tiwari et al., 2012; Ahmad et al., 2016). It is important to note that physiological activation of microglial cells is observed during normal brain development for removal of apoptotic debris (Ashwell 1990, 1991). But exposure to toxicant (ethanol), excitotoxic insults (kainic acid) or traumatic brain injury during development can also induce apoptosis in hippocampus and cerebral cortex, as measured either by TUNEL, BID or caspase 3 upregulation associated to an inflammatory response, as evidenced by increased level of pro- inflammatory cytokines IL-1b, TNF-a, of NO, of p65 NF-kB or of the marker of astrogliosis, glial fibrillary acidic protein (GFAP), suggesting that, during brain development, neuroinflammation can also be triggerred by apoptosis induced by several types of insult (Tiwari and Chopra, 2012; Baratz et al., 2015; Mesuret et al., 2014).

Empirical evidence:
Mercury
Young mice receiving a fish diet (MeHgCl) for 3 months exhibited in cortex a decrease of the chemokine Ccl2 and neuronal death, as measured by a decrease in cell density, as well as microglial reactivity (increase in Iba1-labelled cells) (Godefroy et al., 2012)
Perinatal exposure to MeHgCl (GD7-PD21, 0.5 mg/kg bw/day in drinking water) lead to a delayed decrease (PD 36) of cholinergic muscarinic receptors in cerebellum accompanied by astrogliosis (Roda et al., 2008).
Immature rat brain cell cultures maintained in 3D conditions were exposed to either MeHgCl or HgCl2 (10-9 – 10-6 M, for 10 days). This treatment caused microglial and astrocyte activation without neuronal death, but a reversible decrease of the expression of the neuronal marker MAP2 (Monnet-Tschudi et al., 1996 ; Eskes et al., 2002).
Adult marmoset exposed acutely to 5 mg Hg/kg/day p.o. exhibited apoptosis in occipital cortex, as well as glial reactivity (GFAP and Iba1 increased). Mercury content in occipital cortex was 31 mg/g (Yamamoto et al., 2012).
Monkeys exposed to MeHgCl (50 mg/bw for 6,12,18 months) showed microglial and astrocyte activation without any change in neuronal number. Both astrocyte and microglia accumulated elevated levels of inorganic mercury, suggesting a direct effect of mercury on glial cells (Charleston et al., 1996).
Human LUHMES cells as model of dopaminergic neurons and the human astrocyte cell line CFF-STTG1 were exposed to MeHgCl (0.25 -5 mM), thiomersal (0.25 – 5 mM) or HgCl2 (5-35 mM), what affected their cell viability. Neurons were much more sensitive than astrocytes (Lohner et al., 2015).
A direct activation of rat primary microglial cells and astrocytes was observed after exposure to MeHgCl (10-10-10-6 M, for 5 days). (Eskes et aé., 2002).
Astrocyte + microglia in co-cultures exposed to mercury (1-5 mM for 30 min to 6 days) showed lower levels of GSH in microglia than in astrocytes (Ni et al., 2011 ; 2012).
Human primary astrocyte cell line exposed to MeHgCl (1.125 mM) for 24h and 72h did not exhibit an increase of GFAP, but of NfkB after the 72h (Malfa et al., 2014).
Human mast cells (leukemic LAD2, derived from umbilical cord blood) showed an increase of IL-6 release when exposed to HgCl2 (0.1-10 mM, for 10 min to 24h). It is hypothesized that mast cell activation could lead to BBB disruption and to neuroinflammation. (Kempurai et al., 2010).
Sex dependency
In prairie voles 10 weeks exposure to 600 ppm HgCl2 in drinking water lead to an increase of TNF-a in hippocampus of male, but not in female (Curtis et al., 2011).
Acrylamide (acrylamide is a common food contaminant generated by heat processing)
Adult mice received 10, 20, 30 mg/kg bw for 4 weeks. The dose of 20 mg/kg bw caused neurological symptoms (ex. cognitive impairment) associated to an increased oxidative stress, a decrease of GSH and glial reactivity (GFAP and Iba1 increased) in cortex, hippocampus and striatum. An increase in TNF-a, IL-1b and i-NOS expression in all 3 brain regions was also observed. (Santhanasabepathy et al., 2015)
Isolated and/or co-cultures of microglial cells or astrocytes treated with acrylamide 0-1mM for 24-96h exhibited an increased release of TNF-a, IL-1b, IL-6 and G-CSF, suggesting a direct effect of acrylamide on glial cells (Zhao et al., 2017a,b).
Neonatal rat astrocytes treated with acrylamide (0.1-1mM) for 7, 11, 15, or 20 days increased their proliferation rate as measured by PCNA staining. Astrocyte proliferation is also a sign of reactivity. (Aschner et al., 2005).
Acrolein
Adult rat received an infusion of acrolein (15, 50, 150 nmoles/0.5 ml) directly in substantia nigra which caused a decrease of Tyrosine hydroxylase immunostaining, an increase in caspase 1 and an activation of microglial cells and astrocytes (Wang et al., 2017).
Similar treatment as above induced an increase in lipid peroxidation, of hsp32 and of caspase 1 with an increase in GFAP and in ED1 (marker of macrophagic microglial cells) as well as of IL-1b (Zhao et al., 2017).

Uncertainties and inconsistencies:
Mercury
Mouse developmental exposure to 50 mM of HgCl2 in maternal drinking water from GD8 to PD21 did not induce any change in GM-CSF, IFN-g, IL-1b, IL-2, IL-4, IL-5, IL-6, IL-10, IL-12p70. IL-13, IL-17, MCP1, MIP2 and TNF-a measured by Luminex in brain slices of PD21 and PD70. No sex differences, but brain increase of IgG and increased sociability in females (Zhang et al., 2012).
3D rat brain cell cultures treated for 10 days with HgCl2 or MeHgCl (10-10 - 10-6 M) exhibited increased apotosis measured by TUNEL, but exclusively in immature cultures. The proportion of cells undergoing apoptotis was highest for astrocytes than for neurons. But the apoptotic nuclei were not associated with reactive microglial cells as evidenced by double staining (Monnet-Tschudi, 1998).
Acrylamide
A 2 weeks exposure to acrylamide in drinking water (44mg/kg/day) induced behavioral effects, such a decreased in locomotor activity, but with no effect at gene level on neuronal and inflammatory markers analyzed in somatosensory and motor cortex (Bowyer et al., 2009).
LIVER:
The detailed mechanisms of the KC - hepatocyte interaction and its consequences for both normal and toxicant-driven liver responses remain to be determined. KC activation followed by cytokine release is associated in some cases with evident liver damage, whereas in others this event is unrelated to liver damage or may be even protective; apparently this impact is dependent on the quantity of KC activation; excessive or prolonged release of KC mediators can switch an initially protective mechanism to a damaging inflammatory response. Evidence suggests that low levels of cytokine release from KCs constitute a survival signal that protects hepatocytes from cell death and in some cases, stimulates proliferation. [Roberts et al., 2007]

Taxonomic applicability:
Liver:
Human [Winwood and Arthur,1993; Roberts et al., 2007; Kolios et al., 2006]
Rat [Tukov et al., 2006; Roberts et al., 2007]

References:
Acarin L, González B, Castellano B, Castro AJ. 1997. Quantitative analysis of microglial reaction to a cortical excitotoxic lesion in the early postnatal brain. ExpNeurol 147: 410-417.
Ahmad A, Shah SA, Badshah H, Kim MJ, Ali T, Yoon GH, et al. 2016. Neuroprotection by Vitamin C Against Ethanol-Induced Neuroinflammation Associated Neurodegeneration in the Developing Rat Brain. CNS Neurol Disord Drug Targets 15(3): 360-370.
Aschner, M., Wu, Q., Friedman, M.A., 2005. Effects of acrylamide on primary neonatal rat astrocyte functions. Ann N Y Acad Sci. 1053, 444-54.
Ashwell K. 1990. Microglia and cell death in the developing mouse cerebellum. DevBrain Res 55: 219-230.
Ashwell K. 1991. The distribution of microglia and cell death in the fetal rat forebrain. DevBrain Res 58: 1-12.
Baratz R, Tweedie D, Wang JY, Rubovitch V, Luo W, Hoffer BJ, et al. 2015. Transiently lowering tumor necrosis factor-alpha synthesis ameliorates neuronal cell loss and cognitive impairments induced by minimal traumatic brain injury in mice. J Neuroinflammation 12: 45.
Blank T, Prinz M. Microglia as modulators of cognition and neuropsychiatric disorders. Glia, 2013, 61: 62-70.
Bowyer, J.F., et al., 2009. The mRNA expression and histological integrity in rat forebrain motor and sensory regions are minimally affected by acrylamide exposure through drinking water. Toxicol Appl Pharmacol. 240, 401-11.
Chapman GA, Moores K, Harrison D, Campbell CA, Stewart BR, Strijbos PJLM. Fractalkine Cleavage from Neuronal Membrans Represents an Acute Event in Inflammatory Response to Excitotoxic Brain Damage. J Neurosc., 2000, 20 RC87: 1-5.
Charleston JS, Body RL, Bolender RP, Mottet NK, Vahter ME, Burbacher TM: Changes in the number of astrocytes and microglia in the thalamus of the monkey Macaca fascicularis following long-term subclinical methylmercury exposure. NeuroToxicology 1996, 17:127-138.
Thomas Curtis, J., et al., 2011. Chronic inorganic mercury exposure induces sex-specific changes in central TNFalpha expression: importance in autism? Neurosci Lett. 504, 40-4.
Dommergues MA, Plaisant F, Verney C, Gressens P. 2003. Early microglial activation following neonatal excitotoxic brain damage in mice: a potential target for neuroprotection. Neuroscience 121(3): 619-628.
Eskes C, Honegger P, Juillerat-Jeanneret L, Monnet-Tschudi F. 2002. Microglial reaction induced by noncytotoxic methylmercury treatment leads to neuroprotection via interactions with astrocytes and IL-6 release. Glia 37(1): 43-52.
Farina C, Aloisi F, Meinl E. Astrocytes are active players in cerebral innate immunity. Trends Immunol, 2007, 28(3): 138-145.
Godefroy, D., et al., 2012. The chemokine CCL2 protects against methylmercury neurotoxicity. Toxicol Sci. 125, 209-18.
Hayward JH, Lee SJ. A Decade of Research on TLR2 Discovering Its Pivotal Role in Glial Activation and Neuroinflammation in Neurodegenerative Diseases. Experimental Neurobiology, 2014, 23(2): 138-147.
Katsumoto A, Lu H, Miranda AS, Ransohoff RM. Ontogeny and functions of central nervous system macrophages. J Immunol., 2014, 193(6): 2615-2621.
Kempuraj, D., et al., 2010. Mercury induces inflammatory mediator release from human mast cells. J Neuroinflammation. 7, 20.
Kreutzberg GW. Microglia, the first line of defence in brain pathologies. Arzneimttelforsch, 1995, 45: 357-360.
Kreutzberg GW. Microglia : a sensor for pathological events in the CNS. Trends Neurosci., 2006, 19: 312-318.
Lohren, H., et al., 2015. Toxicity of organic and inorganic mercury species in differentiated human neurons and human astrocytes. J Trace Elem Med Biol. 32, 200-8.
Malfa, G.A., et al., 2014. "Reactive" response evaluation of primary human astrocytes after methylmercury exposure. J Neurosci Res. 92, 95-103.
Marin-Teva JL, Cuadros MA, Martin-Oliva D, Navascues J., Microglia and neuronal cell death. Neuron glia biology, 2011, 7(1): 25-40.
Mesuret G, Engel T, Hessel EV, Sanz-Rodriguez A, Jimenez-Pacheco A, Miras-Portugal MT, et al. 2014. P2X7 receptor inhibition interrupts the progression of seizures in immature rats and reduces hippocampal damage. CNS neuroscience & therapeutics 20(6): 556-564.
Ni, M., et al., 2011. Comparative study on the response of rat primary astrocytes and microglia to methylmercury toxicity. Glia. 59, 810-20.
Ni, M., et al., 2012. Glia and methylmercury neurotoxicity. J Toxicol Environ Health A. 75, 1091-101.
Ransohoff RM, Brown MA. Innate immunity in the central nervous system. J Clin Invest., 2012, 122(4): 1164-1171.
Roda, E., et al., 2008. Cerebellum cholinergic muscarinic receptor (subtype-2 and -3) and cytoarchitecture after developmental exposure to methylmercury: an immunohistochemical study in rat. J Chem Neuroanat. 35, 285-94.
Rossi D. Astrocyte physiopathology: At the crossroads of intercellular networking, inflammation and cell death. Prog Neurobiol., 2015, 130: 86-120.
Santhanasabapathy, R., et al., 2015. Farnesol quells oxidative stress, reactive gliosis and inflammation during acrylamide-induced neurotoxicity: Behavioral and biochemical evidence. Neuroscience. 308, 212-27.
Streit WJ, Conde J, Harrison JK. Chemokines and Alzheimer's disease. Neurobiol Aging., 2001, 22: 909-913.
Tiwari V, Chopra K. 2012. Attenuation of oxidative stress, neuroinflammation, and apoptosis by curcumin prevents cognitive deficits in rats postnatally exposed to ethanol. Psychopharmacology (Berl) 224(4): 519-535
Wang, Y.T., et al., 2017. Acrolein acts as a neurotoxin in the nigrostriatal dopaminergic system of rat: involvement of alpha-synuclein aggregation and programmed cell death. Sci Rep. 7, 45741.
Yamamoto, M., et al., 2012. Increased expression of aquaporin-4 with methylmercury exposure in the brain of the common marmoset. J Toxicol Sci. 37, 749-63.
Zhang, Y., Bolivar, V.J., Lawrence, D.A., 2012. Developmental exposure to mercury chloride does not impair social behavior of C57BL/6 x BTBR F(1) mice. J Immunotoxicol. 9, 401-10.
Zhao, M., et al., 2017. Effect of acrylamide-induced neurotoxicity in a primary astrocytes/microglial co-culture model. Toxicol In Vitro. 39, 119-125.
Zhao, M., et al., 2017. Acrylamide-induced neurotoxicity in primary astrocytes and microglia: Roles of the Nrf2-ARE and NF-kappaB pathways. Food Chem Toxicol. 106, 25-35.
Zhao, W.Z., et al., 2017. Neuroprotective Effects of Baicalein on Acrolein-induced Neurotoxicity in the Nigrostriatal Dopaminergic System of Rat Brain. Mol Neurobiol.
LIVER:
- Canbay, A. et al. (2003), Kupffer cell engulfment of apoptotic bodies stimulates death ligand and cytokine expression, Hepatology, vol. 38, no. 5, pp. 1188-1198.
- Canbay, A., S.L. Friedman and G.J. Gores (2004), Apoptosis: the nexus of liver injury and fibrosis, Hepatology, vol. 39, no. 2, pp. 273-278.
- Jaeschke, H. (2011), Reactive oxygen and mechanisms of inflammatory liver injury: Present concepts, J Gastroenterol Hepatol. vol. 26, suppl. 1, pp. 173-179.
- Kisseleva T and Brenner DA, (2008), Mechanisms of Fibrogenesis, Exp Biol Med, vol. 233, no. 2, pp. 109-122.
- Kolios, G., V. Valatas and E. Kouroumalis (2006), Role of Kupffer cells in the pathogenesis of liver disease, World J.Gastroenterol, vol. 12, no. 46, pp. 7413-7420.
- LeCluyse, E.L. et al. (2012), Organotypic liver culture models: meeting current challenges in toxicity testing, Crit Rev Toxicol, vol. 42, no. 6, 501-548.
- Li, Jing-Ting et al. (2008), Molecular mechanism of hepatic stellate cell activation and antifibrotic therapeutic strategies, J Gastroenterol, vol. 43, no. 6, pp. 419–428.
- Luckey, S.W., and D.R. Petersen (2001), Activation of Kupffer cells during the course of carbon tetrachloride-induced liver injury and fibrosis in rats, Exp Mol Pathol, vol. 71, no. 3, pp. 226-240.
- Malhi, H. et al. (2010), Hepatocyte death: a clear and present danger, Physiol Rev, vol. 90, no. 3, pp. 1165-1194.
- Orrenius, S., P. Nicotera and B. Zhivotovsky (2011), Cell death mechanisms and their implications in toxicology, Toxicol. Sci, vol. 119, no. 1, pp. 3-19.
- Poli, G. (2000), Pathogenesis of liver fibrosis: role of oxidative stress, Mol Aspects Med, vol. 21, no. 3, pp. 49 – 98.
- Roberts, R.A. et al. (2007), Role of the Kupffer cell in mediating hepatic toxicity and carcinogenesis, Toxicol Sci, vol. 96, no. 1, pp. 2-15.
- Soldatow, V.Y. et al. (2013), In vitro models for liver toxicity testing, Toxicol Res, vol. 2, no.1, pp. 23–39.
- Tukov, F.F. et al. (2006), Modeling inflammation-drug interactions in vitro: a rat Kupffer cell-hepatocyte co-culture system, Toxicol In Vitro, vol. 20, no. 8, pp. 1488-1499.
- Winwood, P.J., and M.J. Arthur (1993), Kupffer cells: their activation and role in animal models of liver injury and human liver disease, Semin Liver Dis, vol. 13, no. 1, pp. 50-59.